MNXR181958: aldehyde dehydrogenase [NAD(P)+]

Reaction: NADH + hexanoate = (E)-hex-2-enal + NAD(+) + H2O
Not balanced or not checked.
Compounds:
- NADH (MNXM10; chebi:57945), C21H27N7O14P2, charge -2, SMILES NC(=O)C1=CN([C@@H]2O[C@H](COP(=O)([O-])OP(=O)([O-])OC[C@H]3O[C@@H](N4C=NC5=C4N=CN=C5N)[C@H](O)[C@@H]3O)[C@@H](O)[C@H]2O)C=CC1
- hexanoate (MNXM1653; chebi:17120), C6H11O2, charge -1, SMILES CCCCCC(=O)[O-]
- (E)-hex-2-enal (MNXM1369480; chebi:28913), C6H10O, charge 0, SMILES CCC/C=C/C=O
- NAD(+) (MNXM8; chebi:57540), C21H26N7O14P2, charge -1, SMILES NC(=O)C1=CC=C[N+]([C@@H]2O[C@H](COP(=O)([O-])OP(=O)([O-])OC[C@H]3O[C@@H](N4C=NC5=C4N=CN=C5N)[C@H](O)[C@@H]3O)[C@@H](O)[C@H]2O)=C1
- H2O (WATER; mnx:WATER), H2O, charge 0, SMILES [H]O[H]
EC numbers: 1.2.1.5 (aldehyde dehydrogenase [NAD(P)(+)])

The same reaction in each source database:
- ModelSEED rxn36650 (aldehyde dehydrogenase [NAD(P)+]; ALDEHYDE-DEHYDROGENASE-NADORNOP+-RXN.c.metaexp.HEXANOATE_NAD_NADH_TRANS-2-HEXENAL; ALDH; aldehyde:NAD(P)+ oxidoreductase): H2O + NAD + Leaf aldehyde = NADH + Hexanoate
